Operon: yegP
Species: Escherichia coli K-12 MG1655
Database: RegulonDB 14.5
Location: 2165189-2165521, forward strand
Promoter sequences: the transcription start is the capital letter

Genes in order:
1. yegP (b2080): DUF1508 domain-containing protein YegP

Transcription units:
- yegP; activated by ppGpp. Weak evidence.
